Tricarboxylic acid cycle in Pseudomonas fluorescens (strain SBW25)

Class: Carbohydrate metabolism

Sub-pathway: succinate from succinyl-CoA (ligase route)
Step 1 of 1: Succinate--CoA ligase [ADP-forming] subunit beta, gene sucC (PFLU_1823), UniProt C3K6N0, EC 6.2.1.5
  succinyl-CoA + ADP + phosphate => succinate + ATP + CoA [RHEA:17661]
  succinyl-CoA + GDP + phosphate => GTP + succinate + CoA [RHEA:22120]
  Cofactors: Mg(2+)
  Evidence for the pathway: by sequence model
